AML1-ETO fusion to transcriptional activtion
KEGG network element N00108, Homo sapiens
Type: Variant

Definition:
AML1-ETO => JUP

Steps:
1. AML1-ETO (RUNX1*) induces expression of JUP.

Variants:
861v2 (AML1-ETO)  AML1-ETO fusion

Genes:
RUNX1; runt related transcription factor 1 (GeneID 861)
JUP; junction plakoglobin (GeneID 3728)

Network maps:
Acute myeloid leukemia (nt06275)
Transcription (cancer) (nt06240)

Pathways:
Acute myeloid leukemia (hsa05221)

Diseases:
Acute myeloid leukemia (H00003)

References:
Muller-Tidow C et al. Translocation products in acute myeloid leukemia activate the Wnt signaling pathway in hematopoietic cells. Mol Cell Biol 24:2890-904 (2004) PMID:15024077
Steffen B et al. The molecular pathogenesis of acute myeloid leukemia. Crit Rev Oncol Hematol 56:195-221 (2005) PMID:16236521
